# D-alanyl carrier protein (gene DLTC, UniProt Q1JGF2, HMDBP13874); also called DCP, D-alanine--poly(phosphoribitol) ligase subunit 2

Organism: Streptococcus pyogenes MGAS10270
Specific function: Carrier protein involved in the D-alanylation of lipoteichoic acid (LTA). The loading of thioester-linked D-alanine onto DltC is catalyzed by D-alanine--D-alanyl carrier protein ligase DltA. The DltC-carried D-alanyl group is further transferred to cell membrane phosphatidylglycerol (PG) by forming an ester bond, probably catalyzed by DltD. D-alanylation of LTA plays an important role in modulating the properties of the cell wall in Gram-positive bacteria, influencing the net charge of the cell wall.
Domains: PP-binding (PF00550)

## Pathways
Cationic antimicrobial peptide (CAMP) resistance (map01503); D-Amino acid metabolism (map00470); lipoteichoic acid biosynthesis; Two-component system (map02020)

## Associated metabolites
Lipoteichoic acid

## Gene Ontology
Biological process: lipoteichoic acid biosynthetic process; cell wall organization
Cellular component: cytoplasm
Molecular function: D-alanyl carrier activity

## References
PMID 16636287